Curated chemical-gene interactions, Comparative Toxicogenomics Database
Organism: Mus musculus

Effects on cell and tissue processes:
- [6-hydroxy-5-((p- sulfophenyl)azo)-2-naphthalenesulfonic acid disodium salt co-treated with the compound] results in decreased cellular metabolic process, in Neural Stem Cells, Cell Line, Transformed (PMID 20077213)
- [Allura Red AC Dye co-treated with the compound] results in decreased cellular metabolic process, in Neural Stem Cells, Cell Line, Transformed (PMID 20077213)
- [the compound co-treated with 6-hydroxy-5-((p- sulfophenyl)azo)-2-naphthalenesulfonic acid disodium salt] results in decreased cellular metabolic process, in Neural Stem Cells, Cell Line, Transformed (PMID 20077213)
- [the compound co-treated with brilliant blue] results in decreased cellular metabolic process, in Neural Stem Cells, Cell Line, Transformed (PMID 20077213)
- the compound results in decreased cellular metabolic process, in Neural Stem Cells, Cell Line, Transformed (PMID 20077213)
- [Tartrazine co-treated with the compound] results in decreased cellular metabolic process, in Neural Stem Cells, Cell Line, Transformed (PMID 20077213)
- the compound results in increased DNA catabolic process, endonucleolytic, in Liver (PMID 12160896)
- the compound results in increased DNA catabolic process, endonucleolytic, in Colon (PMID 12160896)
- the compound results in increased DNA catabolic process, endonucleolytic, in Urinary Bladder (PMID 12160896)

Compound: Amaranth Dye (MeSH D000548)
